# Histidinol-phosphatase (Bifunctional phosphatase IMPL2, chloroplastic, HISN7, UniProt Q6NPM8)

Organism: Arabidopsis thaliana
EC: 3.1.3.15; 3.1.3.25; 3.1.3.93

## Function
Phosphatase required for histidine production. Acts also on L-galactose 1-phosphate (L-Gal 1-P), D-myoinositol 3-phosphate (D-Ins 3-P) and D-myoinositol 1-phosphate (D-Ins 1-P).

## Reactions catalysed
L-histidinol phosphate + Water => L-Histidinol + Phosphate